Imam2011_RhodobacterSphaeroides_MetabolicNetwork (BioModels MODEL1106220000): Thiamine metabolism
Organism: Cereibacter sphaeroides
6 reactions and 6 genes.

1. phosphomethylpyrimidine kinase
   ATP + 4-Amino-5-hydroxymethyl-2-methylpyrimidine ⇌ ADP + 4-Amino-2-methyl-5-phosphomethylpyrimidine + H  (cytosol)
   Genes: RSP_0647

2. phosphomethylpyrimidine kinase
   ATP + 4-Amino-2-methyl-5-phosphomethylpyrimidine ⇌ ADP + 2-Methyl-4-amino-5-hydroxymethylpyrimidinediphosphate  (cytosol)
   Genes: RSP_0647

3. thiamine-phosphate pyrophosphorylase
   2-Methyl-4-amino-5-hydroxymethylpyrimidinediphosphate + 4-Methyl-5-(2-phosphoethyl)-thiazole + 2 H ⇌ Diphosphate + Thiaminmonophosphate  (cytosol)
   Genes: RSP_0648 or RSP_3828

4. putative hydoxyethylthiazole kinase
   ATP + 5-(2-Hydroxyethyl)-4-methylthiazole ⇌ ADP + 4-Methyl-5-(2-phosphoethyl)-thiazole + H  (cytosol)
   Genes: RSP_0649

5. thiamine diphosphokinase
   ATP + Thiamine ⇌ AMP + Thiamindiphosphate  (cytosol)
   Genes: RSP_0363

6. putative deoxyribonucleotide triphosphate pyrophosphatase
   Thiamindiphosphate + H2O → Thiaminmonophosphate + Orthophosphate + 2 H  (cytosol)
   Genes: RSP_1222

Genes: RSP_1222, RSP_0647, RSP_0649, RSP_0648, RSP_3828, RSP_0363